Neil1 (MGI:MGI:1920024)
Organism: Mus musculus
Type: Gene Ontology causal activity model

Annotated activities:
- Neil1 has DNA N-glycosylase activity [direct assay: PMID 12200441]
- Neil1 has lyase activity [direct assay: PMID 12200441]
- Neil1 acts causally upstream of or within DNA repair [direct assay: PMID 12200441]
Other statements:
- Neil1 (located in nucleus) [direct assay: PMID 12200441]